Benzoate degradation in Saccharomyces cerevisiae S288C
Subsystem of Dikicioglu2018 - Genome-scale metabolic model of Saccharomyces cerevisiae including comprehensive iron metabolism network (BioModels MODEL1709260000), a genome-scale metabolic model of Saccharomyces cerevisiae S288C. It holds 1 reaction.
The model assigns no subsystems; reactions are grouped by the KEGG pathway of their KEGG reaction, so a group may be only a fragment of its pathway.

1. 4-hydroxybenzoate formation
   4-hydroxybenzoyl-CoA + H2O => 4-hydroxybenzoate + CoA + H+  (mitochondrion)
   Evidence: PMID 11583838